The PTS Fructose-Mannitol (Fru) Family (TC 4.A.2)
=================================================

Transporter Classification Database family. Class 4: Group Translocators; subclass 4.A: Phosphotransfer-driven Group Translocators. Superfamily: PTS-GFL Superfamily.

The Fru family is a large and complex family which includes several sequenced fructose, mannose and mannitol-specific porters as well as several putative PTS porters of unknown specificities. The fructose porters of this family phosphorylate fructose on the 1-position. Those of family 4.6 phosphorylate fructose on the 6-position. As is true of other members of the PTS-GFL superfamily, the IIC domains of these permeases probably have a uniform 10 TMS topology (Vastermark and Saier 2016; McCoy et al. 2016; Cao et al. 2011).

The IIA, IIB and IIC domains of the fructose- and mannitol-specific porters are demonstrably homologous. The IIB and IIC domains of the fructose porters are only distantly related to the corresponding domains of the mannitol porters. The IIB and IIC domains of these porters are homologous to those of the Glc family (TC #4.A.1) (Chang et al., 2004). However, the structure of the IIA domain of the mannitol porter of E. coli has been determined, and it proved to possess an α2β2α3 secondary structure, a structure which is very different from the β-sandwich structure of IIAGlc. Further, the IIC domains of the mannitol and fructose porters are almost as dissimilar from each other as they are from the glucose (TC #4.A.1) or lactose (TC #4.A.3) families.